MNXR143955: reaction in the MetaNetX namespace

Reaction: aldehydo-D-ribose 5-phosphate + 2 H(+) + D-sedoheptulose 7-phosphate = octulose 8-phosphate + D-erythrose 4-phosphate
Mass and charge balanced.
Compounds:
- aldehydo-D-ribose 5-phosphate (MNXM1363911; chebi:58273), C5H9O8P, charge -2, SMILES O=C[C@H](O)[C@H](O)[C@H](O)COP(=O)([O-])[O-]
- H(+) (MNXM1; mnx:PROTON), H, charge 1, SMILES [H+]
- D-sedoheptulose 7-phosphate (MNXM733314; chebi:57483), C7H13O10P, charge -2, SMILES O=C(CO)[C@@H](O)[C@H](O)[C@H](O)[C@H](O)COP(=O)([O-])[O-]
- octulose 8-phosphate (MNXM147461; chebi:134365), C8H17O11P, charge 0, SMILES O=C(CO)[C@@H](O)[C@H](O)[C@H](O)[C@H](O)[C@H](O)COP(=O)(O)O
- D-erythrose 4-phosphate (MNXM258; chebi:16897), C4H7O7P, charge -2, SMILES O=C[C@H](O)[C@H](O)COP(=O)([O-])[O-]
EC numbers: 2.2.1

The same reaction in each source database:
- MetaCyc RXN-15789: D-sedoheptulose 7-phosphate + D-ribose 5-phosphate => D-glycero-D-altro-octulose 8-phosphate + D-erythrose 4-phosphate
